# HPT1, hypoxanthine phosphoribosyltransferase (Saccharomyces cerevisiae S288c)

Lipid-related gene in the LIPID MAPS Proteome Database (LMP006999). Gene ID 852008. UniProt Q04178.

Synonyms: BRA6
Alternate names: hypoxanthine phosphoribosyltransferase
EC Number: 2.4.2.8
Biophysicochemical Properties: Kinetic parameters: KM=23 uM for hypoxanthine {ECO:0000269 PubMed:371963, ECO:0000269 PubMed:6170313, ECO:0000269 PubMed:7035445}; KM=18 uM for guanine {ECO:0000269 PubMed:371963, ECO:0000269 PubMed:6170313, ECO:0000269 PubMed:7035445}; KM=50 uM for phosphoribosylpyrophosphate {ECO:0000269 PubMed:371963, ECO:0000269 PubMed:6170313, ECO:0000269 PubMed:7035445}; pH dependence: Optimum pH is 8.5. {ECO:0000269 PubMed:371963, ECO:0000269 PubMed:6170313, ECO:0000269 PubMed:7035445};
Catalytic Activity: GMP + diphosphate = guanine + 5-phospho-alpha- D-ribose 1-diphosphate. {ECO:0000269 PubMed:18245832}.
Catalytic Activity: IMP + diphosphate = hypoxanthine + 5-phospho- alpha-D-ribose 1-diphosphate. {ECO:0000269 PubMed:18245832}.
Cofactor: Name=Mg(2+); Xref=ChEBI:CHEBI:18420; Note=The magnesium ions are essentially bound to the substrate and have few direct interactions with the protein.;
Enzyme Regulation: Subject to feedback inhibition by GMP. {ECO:0000269 PubMed:18245832}.
Function: Converts guanine to guanosine monophosphate, and hypoxanthine to inosine monophosphate. Transfers the 5- phosphoribosyl group from 5-phosphoribosylpyrophosphate onto the purine. Plays a central role in the generation of purine nucleotides through the purine salvage pathway. {ECO:0000269 PubMed:11035032, ECO:0000269 PubMed:18245832, ECO:0000269 PubMed:371963, ECO:0000269 PubMed:6170313, ECO:0000269 PubMed:6392474, ECO:0000269 PubMed:7035445, ECO:0000269 PubMed:9335580}.
Pathway: Purine metabolism; IMP biosynthesis via salvage pathway; IMP from hypoxanthine: step 1/1.
Similarity: Belongs to the purine/pyrimidine phosphoribosyltransferase family. {ECO:0000305}.
Subcellular Location: Cytoplasm {ECO:0000269 PubMed:14562095}. Nucleus {ECO:0000269 PubMed:14562095}.
Subunit: Dimer. {ECO:0000269 PubMed:18245832, ECO:0000269 PubMed:6170313}.
BioCyc pathways: adenine and adenosine salvage IV; salvage pathways of adenine, hypoxanthine and their nucleosides; salvage pathways of guanine, xanthine and their nucleosides; superpathway of purine nucleosides salvage
GO function: guanine phosphoribosyltransferase activity (IEA); hypoxanthine phosphoribosyltransferase activity (IDA); metal ion binding (IEA); nucleotide binding (IEA)
GO process: GMP salvage (IDA); IMP salvage (IDA)
GO component: cytoplasm (IEA); nucleus (IEA)
Domains: Phosphoribosyltransferase domain; Phosphoribosyltransferase-like